AMP biosynthesis via de novo pathway in Wolbachia sp. subsp. Brugia malayi (strain TRS)

Class: Purine metabolism

Sub-pathway: AMP from IMP
Step 1 of 2: Adenylosuccinate synthetase, gene purA (Wbm0273), UniProt Q5GT12, EC 6.3.4.4
  IMP + L-aspartate + GTP = N(6)-(1,2-dicarboxyethyl)-AMP + GDP + phosphate + 2 H(+) [RHEA:15753]
  Cofactors: Mg(2+)
  Location: Cytoplasm
  Evidence for the pathway: by sequence model
